# Protein glutamine
KEGG compound C02583
Also called: Protein L-glutamine

Properties
* Formula: C6H9N3O3R2

Reactions
* Protein glutamine + H2O <=> Protein glutamate + Ammonia (R02622, EC 3.5.1.44)
* Protein glutamine + Alkylamine <=> Protein N5-alkylglutamine + Ammonia (R03983, EC 2.3.2.13)
* Protein glutamine + S-Adenosyl-L-methionine <=> Protein N5-methyl-L-glutamine + S-Adenosyl-L-homocysteine (R10806, EC 2.1.1.297, 2.1.1.298)

Comment
* Generic compound in reaction hierarchy

Cross-references
* PubChem: 5578
